MNXR155807: reaction in the MetaNetX namespace

Reaction: N-carbamoyl-L-aspartate (MNXM1093426) = (S)-dihydroorotate (MNXM252) + H2O (WATER)
Not balanced or not checked.
Compounds:
- N-carbamoyl-L-aspartate (MNXM1093426; biggM:ncmylasp)
- (S)-dihydroorotate (MNXM252; chebi:30864), C5H5N2O4, charge -1, SMILES O=C1C[C@@H](C(=O)[O-])NC(=O)N1
- H2O (WATER; mnx:WATER), H2O, charge 0, SMILES [H]O[H]

The same reaction in each source database:
- BiGG DHNCM: H+ + N-carbamoyl-L-aspartate = (S)-Dihydroorotate + H2O H2O
